Pathway figure: PDCoV infection alleviation by FMT
Paper: Gut microbiota contributes to protection against porcine deltacoronavirus infection in piglets by modulating intestinal barrier and microbiome. Yunfei Zhang, et al. Microbiome. 2025;13(NA). PMC11974153, F11
Candidate Homo sapiens genes, from OCR of the figure and alias matching: TSPO, CHRM3, IL6, TLR4, NFKB1, CXCL8, TJP1, MYD88

Caption: Mechanisms of PDCoV infection alleviation by FMT. The fecal microbiota suspension from 90-day-old healthy pigs were transplanted into 3-day-old piglets, which could maintain the intestinal physical barrier, characterized by reduced levels of DAO and D-Lac in serum and the expression of ZO-1 and occludin in the intestine of 3-day-old piglets infected with PDCoV, and maintain the intestinal chemical barrier, characterized by the increased the number of intestinal goblet cells, the expression of MUC2 protein, and the thickness of the mucus layer. FMT significantly enhanced arginine metabolism, which may be related to that gut microbiota can reduce the inflammatory response induced by PDCoV by inhibiting the TLR4/MyD88/NF-κb signaling pathway.The mechanisms diagram was created in BioRender (https://BioRender.com/h95b651)
